ACSL3 (acyl-CoA synthetase long-chain family member 3)
Signalling relations curated in SPIKE. Organism: Homo sapiens.

- Interacts with: NDRG1 (Y2H) [PMID 17145710]